Caption: Illustration of a signaling pathway involved in histone PTMs in HD. Under normal conditions, activation of nuclear MSK-1 induces phosphorylation of (1) histone H3 and (2) the transcriptional factor CREB. Phosphorylated CREB recruits CBP, and activates its histone acetyl transferase (HAT) properties. Post-translational modifications (PTM) of histones (phosphorylation, acetylation) lead to modification of chromatin structure from heterochromatin to euchromatin, which allows gene transcription to occur. One of the key genes regulated by CREB is PGC1α, a crucial gene involved for the regulation of mitochondrial and metabolic functions. In Huntington’s disease, Exp-Htt expression results on (1) down-regulation of MSK-1 expression and (2) sequestration of CREB and CBP within Exp-Htt aggregates. Therefore, the heterochromatin structure is favored, a structure that impairs transcription of CREB target genes.
Paper: Multiple Aspects of Gene Dysregulation in Huntington’s Disease. Lara Moumné, et al. Front Neurol. 2013;4:127. PMC3806340, F1
Pathway figure: Illustration of a signaling pathway involved in histone PTMs in HD
